# PdxW regulon

Organism: Bordetella bronchiseptica RB50
Source: RegPrecise 3
Regulator type: Transcription factor
Size: 1 genes in 1 operons
Method: comparative genomics reconstruction; positions are relative to the first gene's start codon

Regulated operons:
Operon PF00583
  Site: CATGGCTCTAT-(13)-CGTGGCACTTT-(2)-ATCATGCCACG at -118 (score 13)
  PF00583 (BB2429): GCN5-related N-acetyltransferase (GNAT) domain

Biological process: Pyridoxine/pyridoxal homeostasis
Effector: Pyridoxal-5-phosphate
Regulator family: GntR/MocR
Regulator locus tag: BB2428
Regulog: PdxW - Alcaligenaceae
